MNXR117298: 3,3'-diiodothyronine 3'-deiodinase

Reaction: iodide + 3-iodo-L-thyronine + Acceptor = a reduced two electron carrier + 3,3'-diiodo-L-thyronine
Not balanced or not checked.
Compounds:
- iodide (MNXM1371248; chebi:16382), I, charge -1, SMILES [I-]
- 3-iodo-L-thyronine (MNXM6832; chebi:232627), C15H14INO4, charge 0, SMILES [NH3+][C@@H](CC1=CC=C(OC2=CC=C(O)C=C2)C(I)=C1)C(=O)[O-]
- Acceptor (MNXM8975; keggC:C00028)
- a reduced two electron carrier (MNXM36; metacycM:Donor-H2), H4*, charge 0, SMILES [H][*]([H])([H])[H]
- 3,3'-diiodo-L-thyronine (MNXM732211; chebi:176514), C15H13I2NO4, charge 0, SMILES [NH3+][C@@H](CC1=CC(I)=C(OC2=CC=C(O)C(I)=C2)C=C1)C(=O)[O-]

The same reaction in each source database:
- MetaCyc RXN-12030 (3,3'-diiodothyronine 3'-deiodinase): 3,3'-diiodothyronine + a reduced two electron carrier => 3-monoiodothyronine + an oxidized electron carrier + iodide + H+
- ModelSEED rxn22325 (3,3'-diiodothyronine 3'-deiodinase; RXN-12030.c): 2-amino-3-[4-(4-hydroxy-3-iodophenoxy)-3-iodophenyl]propanoic acid + Donor-H2 = H+ + I- + Acceptor + 3-monoiodo-L-thyronine
